Relations of Homo sapiens KCNJ3 in HumanCyc, through Pathway Commons
These relations were computed from reaction records, so a cited paper may support only one of the underlying steps.

KCNJ3 catalyses a step that follows the step catalysed by SLC24A1.
KCNJ3 catalyses a step that precedes the step catalysed by SLC24A1.
KCNJ3 controls transport of the chemical potassium(1+) [PMID 9023774, 9230439, 9452476, 9831708, 10025409, 10219239 and 51 more].